Organism: Homo sapiens

Receptors in cell-cell communication lists:
LRRC4 (Leucine-rich repeat-containing protein 4): listed by Cellinker (via LIANA), NicheNet v2
LRRC4C (Leucine-rich repeat-containing protein 4C): listed by Cellinker (via LIANA), NicheNet v2
UNC5A (Netrin receptor UNC5A): listed by Cellinker (via LIANA), NicheNet v2

Ligand: LRRN1
Protein name: Leucine-rich repeat neuronal protein 1